Organism: Homo sapiens

Receptors in cell-cell communication lists:
1. LIFR (Leukemia inhibitory factor receptor): listed by Baccin 2019 (via LIANA), CellCall (via LIANA), CellTalkDB, ConnectomeDB2025, EMBRACE (via LIANA), Guide to Pharmacology (via LIANA), HPMR (via LIANA), Kirouac 2010 (via LIANA), LRdb, NicheNet v1, NicheNet v2, OmniPath ligrecextra, Pavlicev 2017, Qiao 2014, Ramilowski 2015, Raredon 2019, connectomeDB2020, iTALK; secreted ligand; literature supported; stimulation; Interleukins; PMID 12601009, 9716487, 16051226, 19833085, 9852103, 10428964, 7521688, 8999038, 22595692, 8662595, 7512720, 11306493, 9143707, 26192618, 24857661, 24710148, 21840487, 36930708, 23331499
2. IL6ST (Interleukin-6 receptor subunit beta): listed by Baccin 2019 (via LIANA), CellCall (via LIANA), CellTalkDB, ConnectomeDB2025, EMBRACE (via LIANA), Guide to Pharmacology (via LIANA), HPMR (via LIANA), LRdb, NicheNet v1, NicheNet v2, OmniPath ligrecextra, Pavlicev 2017, Qiao 2014, Ramilowski 2015, connectomeDB2020, iTALK; secreted ligand; literature supported; stimulation; PMID 9716487, 12707269, 16051226, 9568895, 10811661, 14527405, 16036214, 9143707, 17145710, 36930708
3. IL6ST+LIFR: listed by CellChatDB (via LIANA), CellPhoneDB (via LIANA), Cellinker (via LIANA), ICELLNET (via LIANA), LIANA consensus, OmniPath ligrecextra; stimulation; PMID 9143707, 12601009, 12707269, 16051226, 9716487, 30578761
4. LIFR+IL6ST: listed by CellChatDB v2, CellPhoneDB v5, ICELLNET v2; LIFR signalling; secreted signaling; KEGG: hsa04060; ligand-receptor; Cytokine: type 1; PMID 9143707
5. CNTFR (Ciliary neurotrophic factor receptor subunit alpha): listed by NicheNet v1; predicted
6. LRP1 (Prolow-density lipoprotein receptor-related protein 1): listed by ConnectomeDB2025; PMID 36028175

Ligand: LIF
Protein name: Leukemia inhibitory factor